POL12 (SGD:S000000131)
Organism: Saccharomyces cerevisiae S288C
Type: Gene Ontology causal activity model

Annotated activities:
- POL12 acts in DNA replication initiation [PMID 8289832]
- POL12 acts in telomere capping [PMID 15132993]
Other statements:
- POL12 (contributes to DNA-directed DNA polymerase activity) [PMID 1704371]
- POL12 (located in nuclear envelope) [PMID 15282802]
- POL12 (located in nucleus) [PMID 8289832]
- POL12 (part of alpha DNA polymerase:primase complex) [PMID 3888995]